Relations of Homo sapiens DUX4L3 in Comparative Toxicogenomics Database, through Pathway Commons

DUX4L3 is affected by aflatoxin B1 [PMID 27153756].